# SOX2-OT (SOX2 overlapping transcript)

Organism: Homo sapiens
Source: CollecTRI2
Regulator class: other regulator or complex
Content: signed links from curated resources and from text mining of abstracts (ExTRI2); counts in brackets are statements of an increase or a decrease

Activated targets (1):
- SOX2 (SRY-box transcription factor 2): Pavlidis2021 (2 up, 0 down); PMID 28867247
